Text mining of the figure suggests these Homo sapiens genes: LYST

Caption: Biosynthetic pathway of flavonoids with the investigated genes labeled in red. Abbreviations of the enzymes are: PAL – phenylalanine ammonia-lyase; C4H – cinnamate 4-hydroxylase; 4CL – 4-coumaroyl-CoA ligase; CHS – chalcone synthase; CHI – chalcone isomerase; F3H – flavanone 3-hydroxylase; DFR – dihydroflavonol reductase.
Paper: Development of SNP markers for genes of the phenylpropanoid pathway and their association to kernel and malting traits in barley. Manuela Peukert, et al. BMC Genet. 2013;14:97-97. PMC3852699, Figure 1
Pathway figure: Biosynthetic pathway of flavonoids with the investigated genes labeled in red
